Flutamide
Clarias batrachus, Comparative Toxicogenomics Database, MeSH D005485

Flutamide results in decreased expression of mRNA:
- CYP17, DMRT1, HSD11B2, HSD17B12, NR2C1, NR5A1, SOX9A, STAR, WT1 (PMID 22307005)
- GNRH1, TPH1 (PMID 22227439)

Flutamide results in increased expression of mRNA:
- CYP19A1A, CYP19A1B, FOXL2, NR5A1, STAR (PMID 22227439)
- GNRH1 (PMID 22307005)

Interactions in context:
- [Flutamide co-treated with Endosulfan] results in decreased expression of CYP17 mRNA (PMID 22307005)
- [Endosulfan co-treated with Flutamide] results in increased expression of CYP19A1A mRNA (PMID 22227439)
- [Endosulfan co-treated with Flutamide] results in increased expression of CYP19A1B mRNA (PMID 22227439)
- [Flutamide co-treated with Endosulfan] results in decreased expression of DMRT1 mRNA (PMID 22307005)
- [Endosulfan co-treated with Flutamide] results in increased expression of FOXL2 mRNA (PMID 22227439)
- [Endosulfan co-treated with Flutamide] results in decreased expression of GNRH1 mRNA (PMID 22227439)
- [Flutamide co-treated with Endosulfan] results in decreased expression of GNRH1 mRNA (PMID 22307005)
- [Flutamide co-treated with Endosulfan] results in decreased expression of HSD11B2 mRNA (PMID 22307005)
- [Flutamide co-treated with Endosulfan] results in decreased expression of HSD17B12 mRNA (PMID 22307005)
- [Flutamide co-treated with Endosulfan] results in decreased expression of NR2C1 mRNA (PMID 22307005)
- [Endosulfan co-treated with Flutamide] results in increased expression of NR5A1 mRNA (PMID 22227439)
- [Flutamide co-treated with Endosulfan] results in decreased expression of NR5A1 mRNA (PMID 22307005)
- [Flutamide co-treated with Endosulfan] results in decreased expression of SOX9A mRNA (PMID 22307005)
- [Endosulfan co-treated with Flutamide] results in increased expression of SOX9B mRNA (PMID 22227439)
- [Endosulfan co-treated with Flutamide] results in increased expression of STAR mRNA (PMID 22227439)
- [Flutamide co-treated with Endosulfan] results in decreased expression of STAR mRNA (PMID 22307005)
- [Endosulfan co-treated with Flutamide] results in decreased expression of TPH1 mRNA (PMID 22227439)
- [Flutamide co-treated with Endosulfan] results in decreased expression of WT1 mRNA (PMID 22307005)
